# Propoxur (BAN)
KEGG drug D08442
Also called: Bolfo (TN)

[Properties]
Formula: C11H15NO3
Exact mass: 209.1052
Mol weight: 209.24

[Efficacy]
Insecticide, Antiparasitic, Acetylcholinesterase inhibitor

[Targets]
acetylcholinesterase (AChE)

[Classification]
Classification of Japanese OTC drugs > Agents for sanitation > 82 Pesticides
Risk category of Japanese OTC drugs > Second-class OTC drugs > Not used for human > Insecticides

[Comment]
Carbamate
veterinary medicine
Same as: C14334

[Cross-references]
CAS: 114-26-1
PubChem: 96025128
ChEBI: 34938
LigandBox: D08442
NIKKAJI: J2.893B
